PAI3
Saccharomyces cerevisiae S288C, Gene Ontology annotations (SGD)

Regulator gene: S000004786, Pai3p

Repressed targets (1):
- PEP4 (P07267), proteinase A: target of endopeptidase inhibitor activity, direct assay, PMID 10655612
